DTMP biosynthesis via salvage pathway in Sodalis glossinidius (strain morsitans)

Class: Pyrimidine metabolism

Sub-pathway: dTMP from thymine
Step 1 of 2: Thymidine phosphorylase, gene deoA (SG0395), UniProt Q2NW05, EC 2.4.2.4
  thymidine + phosphate = 2-deoxy-alpha-D-ribose 1-phosphate + thymine [RHEA:16037]
  Evidence for the pathway: by sequence model
